MIBiG BGC0002052: ectoine

Organism: Streptomyces sp. (NCBI taxon 1931)
Biosynthetic class: other, ectoine
Locus: MT149902.1
Annotation: completeness complete, quality questionable.

Compounds
- ectoine: SMILES CC1=NCC[C@H](N1)C(=O)O; bioactivity: cell protectant; structure evidence: Mass spectrometry; database ids pubchem:126041, npatlas:NPA024861

Genes, in cluster order
- ectD (NAI38-5748, QOE83927.1): ectoine dioxygenase. predicted role: biosynthetic, additional; domains PhyH
- ectC (NAI38-5749, QOE83928.1): EctC. predicted role: biosynthetic; domains ectoine_synt
- ectB (NAI38-5750, QOE83929.1): diaminobutyrate--2-oxoglutarate transaminase. predicted role: biosynthetic, additional; domain order Aminotran_3
- ectA (NAI38-5751, QOE83930.1): L-2,4-diaminobutyric acid acetyltransferase

References: PMID 33712632